MNXR113580: reaction in the MetaNetX namespace

Reaction: acetyl-CoA (MNXM1104266) + 5,6,7,8-tetrahydrosarcinapterin (MNXM1462) = 5-methyltetrahydrosarcinapterin (MNXM38238) + CO (MNXM726637) + CoA (MNXM727276)
Mass and charge balanced.
Compounds:
- acetyl-CoA (MNXM1104266; chebi:57288), C23H34N7O17P3S, charge -4, SMILES CC(=O)SCCNC(=O)CCNC(=O)[C@H](O)C(C)(C)COP(=O)([O-])OP(=O)([O-])OC[C@H]1O[C@@H](N2C=NC3=C2N=CN=C3N)[C@H](O)[C@@H]1OP(=O)([O-])[O-]
- 5,6,7,8-tetrahydrosarcinapterin (MNXM1462; chebi:59924), C35H48N7O19P, charge -4, SMILES C[C@@H]1NC2=C(N[C@H]1[C@@H](C)NC1=CC=C(C[C@H](O)[C@H](O)[C@H](O)CO[C@H]3O[C@H](COP(=O)([O-])O[C@@H](CCC(=O)[O-])C(=O)N[C@@H](CCC(=O)[O-])C(=O)[O-])[C@@H](O)[C@H]3O)C=C1)C(=O)NC(N)=N2
- 5-methyltetrahydrosarcinapterin (MNXM38238; chebi:64267), C36H50N7O19P, charge -4, SMILES C[C@@H]1NC2=C(C(=O)NC(N)=N2)N(C)[C@H]1[C@@H](C)NC1=CC=C(C[C@H](O)[C@H](O)[C@H](O)CO[C@H]2O[C@H](COP(=O)([O-])O[C@@H](CCC(=O)[O-])C(=O)N[C@@H](CCC(=O)[O-])C(=O)[O-])[C@@H](O)[C@H]2O)C=C1
- CO (MNXM726637; chebi:17245), CO, charge 0, SMILES [C-]#[O+]
- CoA (MNXM727276; chebi:57287), C21H32N7O16P3S, charge -4, SMILES CC(C)(COP(=O)([O-])OP(=O)([O-])OC[C@H]1O[C@@H](N2C=NC3=C2N=CN=C3N)[C@H](O)[C@@H]1OP(=O)([O-])[O-])[C@@H](O)C(=O)NCCC(=O)NCCS

The same reaction in each source database:
- KEGG R10219: Acetyl-CoA + Tetrahydrosarcinapterin <=> CoA + 5-Methyl-H4SPT + CO
